Protein: IGF2BP2 (insulin like growth factor 2 mRNA binding protein 2)
Species: Homo sapiens
Database: PhosphoSitePlus regulatory sites
Protein type: RNA-binding; Translation
UniProt: Q9Y6M1

Modified sites with a known effect (4):
- K139 ubiquitylation: EAKIAMEkLSGHQFE | domain RRM_1 | function: protein degradation; molecular association, regulation | process: autophagy, induced | other binding: RNA (induced) | PMID 31791342
- K497 sumoylation: GRIFGKLkEENFFNP | function: protein stabilization | process: cell growth, induced | note: promotes vasculogenic mimicry (VM) formation in glioma cells | PMID 34345216
- K505 sumoylation: EENFFNPkEEVKLEA | function: protein stabilization | process: cell growth, induced | note: promotes vasculogenic mimicry (VM) formation in glioma cells | PMID 34345216
- K509 sumoylation: FNPKEEVkLEAHIRV | function: protein stabilization | process: cell growth, induced | note: promotes vasculogenic mimicry (VM) formation in glioma cells | PMID 34345216
